HXT2 (SGD:S000004613)
Organism: Saccharomyces cerevisiae S288C
Type: Gene Ontology causal activity model

Annotated activities:
- HXT2 has D-glucose transmembrane transporter activity [direct assay: PMID 12702270]
- HXT2 has fructose transmembrane transporter activity [author statement supported by traceable reference: PMID 10618490]
- HXT2 has mannose transmembrane transporter activity [author statement supported by traceable reference: PMID 10618490]
- HXT2 acts in D-glucose transmembrane transport [mutant phenotype: PMID 2233722]
- HXT2 has pentose transmembrane transporter activity [mutant phenotype: PMID 17180689]
Other statements:
- HXT2 (located in cell periphery) [high throughput direct assay: PMID 26928762]
- HXT2 (located in fungal-type vacuole) [high throughput direct assay: PMID 26928762]
- HXT2 (located in plasma membrane) [direct assay: PMID 10191260]